Regulator: RPD3
Species: Saccharomyces cerevisiae S288C
Database: Saccharomyces Genome Database
Regulator gene: YNL330C, histone deacetylase RPD3

Targets (307):
- TFC3 (YAL001C), transcription factor TFIIIC subunit TFC3: chromatin immunoprecipitation-chip, cellular response to heat
- SYN8 (YAL014C), syntaxin: chromatin immunoprecipitation-chip, cellular response to heat
- CDC24 (YAL041W), Rho family guanine nucleotide exchange factor CDC24: chromatin immunoprecipitation-chip, cellular response to heat
- ADE1 (YAR015W), phosphoribosylaminoimidazolesuccinocarboxamide synthase: chromatin immunoprecipitation-chip, cellular response to heat
- MST28 (YAR033W), DUP240 family protein MST28: chromatin immunoprecipitation-chip, cellular response to heat
- YAR035C-A, uncharacterized protein: chromatin immunoprecipitation-chip, cellular response to heat
- PET9 (YBL030C), ADP/ATP carrier protein PET9: chromatin immunoprecipitation-chip, cellular response to heat
- URA7 (YBL039C), CTP synthase URA7: chromatin immunoprecipitation-chip, cellular response to heat
- FUI1 (YBL042C), uridine permease: chromatin immunoprecipitation-chip, cellular response to heat
- KIP1 (YBL063W), Kip1p: chromatin immunoprecipitation-chip, cellular response to heat
- NUP170 (YBL079W), Nup170p: chromatin immunoprecipitation-chip, cellular response to heat
- MRX3 (YBL095W), Mrx3p: chromatin immunoprecipitation-chip, cellular response to heat
- RKM3 (YBR030W), protein-lysine N-methyltransferase: chromatin immunoprecipitation-chip, cellular response to heat
- PDX3 (YBR035C), pyridoxamine-phosphate oxidase PDX3: chromatin immunoprecipitation-chip, cellular response to heat
- FMP23 (YBR047W), Fmp23p: chromatin immunoprecipitation-chip, cellular response to heat
- YBR062C, uncharacterized protein: chromatin immunoprecipitation-chip, cellular response to heat
- NRG2 (YBR066C), Nrg2p: chromatin immunoprecipitation-chip, cellular response to heat
- ECM8 (YBR076W), Ecm8p: chromatin immunoprecipitation-chip, cellular response to heat
- YBR090C, uncharacterized protein: chromatin immunoprecipitation-chip, cellular response to heat
- RAD16 (YBR114W), DNA repair protein RAD16: chromatin immunoprecipitation-chip, cellular response to heat
- SLI15 (YBR156C), Sli15p: chromatin immunoprecipitation-chip, cellular response to heat
- TAF5 (YBR198C), chromatin modification protein: chromatin immunoprecipitation-chip, cellular response to heat
- YBR225W, uncharacterized protein: chromatin immunoprecipitation-chip, cellular response to heat
- OM14 (YBR230C), Om14p: chromatin immunoprecipitation-chip, cellular response to heat
- SHM1 (YBR263W), glycine hydroxymethyltransferase SHM1: chromatin immunoprecipitation-chip, cellular response to heat
- SSH1 (YBR283C), Ssh1p: chromatin immunoprecipitation-chip, cellular response to heat
- HAB1 (YBR285W), Hab1p: chromatin immunoprecipitation-chip, cellular response to heat
- MAL31 (YBR298C), maltose permease: chromatin immunoprecipitation-chip, cellular response to heat
- GFD2 (YCL036W), Gfd2p: chromatin immunoprecipitation-chip, cellular response to heat
- PDI1 (YCL043C), protein disulfide isomerase PDI1: chromatin immunoprecipitation-chip, cellular response to heat
- VAC17 (YCL063W), Vac17p: chromatin immunoprecipitation-chip, cellular response to heat
- CHA1 (YCL064C), L-serine/L-threonine ammonia-lyase CHA1: chromatin immunoprecipitation-chip, cellular response to heat
- PGK1 (YCR012W), phosphoglycerate kinase: chromatin immunoprecipitation-chip, cellular response to heat
- RBK1 (YCR036W), putative ribokinase: chromatin immunoprecipitation-chip, cellular response to heat
- FIG2 (YCR089W), Fig2p: chromatin immunoprecipitation-chip, cellular response to heat
- OCA4 (YCR095C), Oca4p: chromatin immunoprecipitation-chip, cellular response to heat
- GPD1 (YDL022W), glycerol-3-phosphate dehydrogenase (NAD(+)) GPD1: chromatin immunoprecipitation-chip, cellular response to heat
- PRM7 (YDL039C), pheromone-regulated protein PRM7: chromatin immunoprecipitation-chip, cellular response to heat
- MRK1 (YDL079C), putative serine/threonine protein kinase MRK1: chromatin immunoprecipitation-chip, cellular response to heat
- RPL13A (YDL082W), 60S ribosomal protein eL13 RPL13A: chromatin immunoprecipitation-chip, cellular response to heat
- NDE2 (YDL085W), NADH-ubiquinone reductase (H(+)-translocating) NDE2: chromatin immunoprecipitation-chip, cellular response to heat
- YFH1 (YDL120W), ferroxidase: chromatin immunoprecipitation-chip, cellular response to heat
- PCL2 (YDL127W), cyclin PCL2: chromatin immunoprecipitation-chip, cellular response to heat
- RPP1B (YDL130W), ribosomal protein P1 RPP1B: chromatin immunoprecipitation-chip, cellular response to heat
- SRF1 (YDL133W), phospholipase D regulator: chromatin immunoprecipitation-chip, cellular response to heat
- RPL35B (YDL136W), 60S ribosomal protein uL29 RPL35B: chromatin immunoprecipitation-chip, cellular response to heat
- RPL35A (YDL191W), 60S ribosomal protein uL29 RPL35A: chromatin immunoprecipitation-chip, cellular response to heat
- SNF3 (YDL194W), glucose sensor: chromatin immunoprecipitation-chip, cellular response to heat
- TRM8 (YDL201W), tRNA (guanine46-N7)-methyltransferase: chromatin immunoprecipitation-chip, cellular response to heat
- BAP3 (YDR046C), amino acid transporter BAP3: chromatin immunoprecipitation-chip, cellular response to heat
- TPS2 (YDR074W), trehalose-phosphatase TPS2: chromatin immunoprecipitation-chip, cellular response to heat
- INO2 (YDR123C), Ino2p: chromatin immunoprecipitation-chip, cellular response to heat
- MKC7 (YDR144C), aspartyl protease: chromatin immunoprecipitation-chip, cellular response to heat
- KGD2 (YDR148C), dihydrolipoyl transsuccinylase: chromatin immunoprecipitation-chip, cellular response to heat
- YDR169C-A, uncharacterized protein: chromatin immunoprecipitation-chip, cellular response to heat
- SDH4 (YDR178W), succinate dehydrogenase membrane anchor subunit SDH4: chromatin immunoprecipitation-chip, cellular response to heat
- YDR182W-A, uncharacterized protein: chromatin immunoprecipitation-chip, cellular response to heat
- ATC1 (YDR184C), Atc1p: chromatin immunoprecipitation-chip, cellular response to heat
- RVB1 (YDR190C), RuvB family ATP-dependent DNA helicase pontin: chromatin immunoprecipitation-chip, cellular response to heat
- SPC19 (YDR201W), Spc19p: chromatin immunoprecipitation-chip, cellular response to heat
- YDR222W, uncharacterized protein: chromatin immunoprecipitation-chip, cellular response to heat
- SNU56 (YDR240C), Snu56p: chromatin immunoprecipitation-chip, cellular response to heat
- PHM6 (YDR281C), Phm6p: chromatin immunoprecipitation-chip, cellular response to heat
- SUR2 (YDR297W), sphingosine hydroxylase: chromatin immunoprecipitation-chip, cellular response to heat
- GPI11 (YDR302W), mannose-ethanolamine phosphotransferase GPI11: chromatin immunoprecipitation-chip, cellular response to heat
- GIC2 (YDR309C), Gic2p: chromatin immunoprecipitation-chip, cellular response to heat
- DAD4 (YDR320C-A), Dad4p: chromatin immunoprecipitation-chip, cellular response to heat
- MRPS28 (YDR337W), mitochondrial 37S ribosomal protein uS15m MRPS28: chromatin immunoprecipitation-chip, cellular response to heat
- HXT3 (YDR345C), hexose transporter HXT3: chromatin immunoprecipitation-chip, cellular response to heat
- EAF1 (YDR359C), Eaf1p: chromatin immunoprecipitation-chip, cellular response to heat
- VPS74 (YDR372C), Vps74p: chromatin immunoprecipitation-chip, cellular response to heat
- FRQ1 (YDR373W), frequenin: chromatin immunoprecipitation-chip, cellular response to heat
- ARH1 (YDR376W), NADPH-adrenodoxin reductase: chromatin immunoprecipitation-chip, cellular response to heat
- PPZ2 (YDR436W), salt homeostasis regulator: chromatin immunoprecipitation-chip, cellular response to heat
- ECM11 (YDR446W), Ecm11p: chromatin immunoprecipitation-chip, cellular response to heat
- RPS17B (YDR447C), 40S ribosomal protein eS17 RPS17B: chromatin immunoprecipitation-chip, cellular response to heat
- VPS72 (YDR485C), Vps72p: chromatin immunoprecipitation-chip, cellular response to heat
- SMT3 (YDR510W), SUMO family protein SMT3: chromatin immunoprecipitation-chip, cellular response to heat
- RPN3 (YER021W), proteasome regulatory particle lid subunit RPN3: chromatin immunoprecipitation-chip, cellular response to heat
- YER034W, uncharacterized protein: chromatin immunoprecipitation-chip, cellular response to heat
- KRE29 (YER038C), Smc5-Smc6 complex subunit KRE29: chromatin immunoprecipitation-chip, cellular response to heat
- RGI1 (YER067W), Rgi1p: chromatin immunoprecipitation-chip, cellular response to heat
- MET6 (YER091C), 5-methyltetrahydropteroyltriglutamate-homocysteine S-methyltransferase: chromatin immunoprecipitation-chip, cellular response to heat
- IES5 (YER092W), Ies5p: chromatin immunoprecipitation-chip, cellular response to heat
- LSM4 (YER112W), U6 snRNA complex subunit LSM4: chromatin immunoprecipitation-chip, cellular response to heat
- FTR1 (YER145C), high-affinity iron permease FTR1: chromatin immunoprecipitation-chip, cellular response to heat
- SPI1 (YER150W), Spi1p: chromatin immunoprecipitation-chip, cellular response to heat
- BLM10 (YFL007W), proteasome activator BLM10: chromatin immunoprecipitation-chip, cellular response to heat
- SEC53 (YFL045C), phosphomannomutase SEC53: chromatin immunoprecipitation-chip, cellular response to heat
- ALR2 (YFL050C), putative Mg(2+) transporter ALR2: chromatin immunoprecipitation-chip, cellular response to heat
- CDC26 (YFR036W), anaphase promoting complex subunit CDC26: chromatin immunoprecipitation-chip, cellular response to heat
- TRP5 (YGL026C), tryptophan synthase TRP5: chromatin immunoprecipitation-chip, cellular response to heat
- AGA2 (YGL032C), Aga2p: chromatin immunoprecipitation-chip, cellular response to heat
- PYC1 (YGL062W), pyruvate carboxylase 1: chromatin immunoprecipitation-chip, cellular response to heat
- MPS2 (YGL075C), Mps2p: chromatin immunoprecipitation-chip, cellular response to heat
- RPL28 (YGL103W), 60S ribosomal protein uL15 RPL28: chromatin immunoprecipitation-chip, cellular response to heat
- MET13 (YGL125W), methylenetetrahydrofolate reductase (NAD(P)H) MET13: chromatin immunoprecipitation-chip, cellular response to heat
- INO80 (YGL150C), chromatin-remodeling ATPase INO80: chromatin immunoprecipitation-chip, cellular response to heat
- SAE2 (YGL175C), ssDNA endodeoxyribonuclease SAE2: chromatin immunoprecipitation-chip, cellular response to heat
- STR3 (YGL184C), cystathionine beta-lyase STR3: chromatin immunoprecipitation-chip, cellular response to heat
- KIP3 (YGL216W), tubulin-dependent ATPase KIP3: chromatin immunoprecipitation-chip, cellular response to heat
- HFM1 (YGL251C), DNA helicase: chromatin immunoprecipitation-chip, cellular response to heat
- SEC9 (YGR009C), Sec9p: chromatin immunoprecipitation-chip, cellular response to heat
- RPL26B (YGR034W), 60S ribosomal protein uL24 RPL26B: chromatin immunoprecipitation-chip, cellular response to heat
- MUP1 (YGR055W), Mup1p: chromatin immunoprecipitation-chip, cellular response to heat
- RPL11B (YGR085C), 60S ribosomal protein uL5 RPL11B: chromatin immunoprecipitation-chip, cellular response to heat
- PIL1 (YGR086C), lipid-binding protein PIL1: chromatin immunoprecipitation-chip, cellular response to heat
- PCP1 (YGR101W), rhomboid protease PCP1: chromatin immunoprecipitation-chip, cellular response to heat
- CLD1 (YGR110W), carboxylic ester hydrolase: chromatin immunoprecipitation-chip, cellular response to heat
- YGR117C, uncharacterized protein: chromatin immunoprecipitation-chip, cellular response to heat
- RPS23A (YGR118W), 40S ribosomal protein uS12 RPS23A: chromatin immunoprecipitation-chip, cellular response to heat
- NUP57 (YGR119C), FG-nucleoporin NUP57: chromatin immunoprecipitation-chip, cellular response to heat
- CYS4 (YGR155W), cystathionine beta-synthase CYS4: chromatin immunoprecipitation-chip, cellular response to heat
- PSD2 (YGR170W), phosphatidylserine decarboxylase 2: chromatin immunoprecipitation-chip, cellular response to heat
- BUB1 (YGR188C), protein kinase BUB1: chromatin immunoprecipitation-chip, cellular response to heat
- MPC3 (YGR243W), mitochondrial pyruvate carrier: chromatin immunoprecipitation-chip, cellular response to heat
- LSC2 (YGR244C), succinate--CoA ligase (GDP-forming) subunit beta: chromatin immunoprecipitation-chip, cellular response to heat
- RTT102 (YGR275W), Rtt102p: chromatin immunoprecipitation-chip, cellular response to heat
- SCW4 (YGR279C), putative family 17 glucosidase: chromatin immunoprecipitation-chip, cellular response to heat
- PXR1 (YGR280C), telomerase inhibitor: chromatin immunoprecipitation-chip, cellular response to heat
- RIM4 (YHL024W), Rim4p: chromatin immunoprecipitation-chip, cellular response to heat
- RPL8A (YHL033C), 60S ribosomal protein eL8 RPL8A: chromatin immunoprecipitation-chip, cellular response to heat
- VMR1 (YHL035C), putative ATP-binding cassette multidrug transporter VMR1: chromatin immunoprecipitation-chip, cellular response to heat
- MUP3 (YHL036W), Mup3p: chromatin immunoprecipitation-chip, cellular response to heat
- STP2 (YHR006W), Stp2p: chromatin immunoprecipitation-chip, cellular response to heat
- RPL27A (YHR010W), 60S ribosomal protein eL27 RPL27A: chromatin immunoprecipitation-chip, cellular response to heat
- DED81 (YHR019C), asparagine--tRNA ligase DED81: chromatin immunoprecipitation-chip, cellular response to heat
- YHR020W, proline--tRNA ligase: chromatin immunoprecipitation-chip, cellular response to heat
- ECM12 (YHR021W-A), Ecm12p: chromatin immunoprecipitation-chip, cellular response to heat
- VMA22 (YHR060W), Vma22p: chromatin immunoprecipitation-chip, cellular response to heat
- RRP4 (YHR069C), exosome non-catalytic core subunit RRP4: chromatin immunoprecipitation-chip, cellular response to heat
- LAM4 (YHR080C), Lam4p: chromatin immunoprecipitation-chip, cellular response to heat
- PAL2 (YHR097C), Pal2p: chromatin immunoprecipitation-chip, cellular response to heat
- YPT35 (YHR105W), Ypt35p: chromatin immunoprecipitation-chip, cellular response to heat
- IGO2 (YHR132W-A), phosphatase regulator: chromatin immunoprecipitation-chip, cellular response to heat
- YCK1 (YHR135C), serine/threonine protein kinase YCK1: chromatin immunoprecipitation-chip, cellular response to heat
- SKG6 (YHR149C), Skg6p: chromatin immunoprecipitation-chip, cellular response to heat
- PEX28 (YHR150W), Pex28p: chromatin immunoprecipitation-chip, cellular response to heat
- OYE2 (YHR179W), NADPH dehydrogenase: chromatin immunoprecipitation-chip, cellular response to heat
- SMN1 (YHR202W), Smn1p: chromatin immunoprecipitation-chip, cellular response to heat
- YHR214C-B, gag-pol fusion protein: chromatin immunoprecipitation-chip, cellular response to heat
- RPS24B (YIL069C), 40S ribosomal protein eS24 RPS24B: chromatin immunoprecipitation-chip, cellular response to heat
- SEC28 (YIL076W), coatomer subunit epsilon: chromatin immunoprecipitation-chip, cellular response to heat
- QDR1 (YIL120W), multidrug transporter: chromatin immunoprecipitation-chip, cellular response to heat
- QDR2 (YIL121W), cation transporter: chromatin immunoprecipitation-chip, cellular response to heat
- CCT2 (YIL142W), chaperonin-containing T-complex subunit CCT2: chromatin immunoprecipitation-chip, cellular response to heat
- RPL40A (YIL148W), ubiquitin-60S ribosomal protein eL40 RPL40A fusion protein: chromatin immunoprecipitation-chip, cellular response to heat
- VTH1 (YIL173W), signal sequence-binding protein: chromatin immunoprecipitation-chip, cellular response to heat
- GAT4 (YIR013C), Gat4p: chromatin immunoprecipitation-chip, cellular response to heat
- GWT1 (YJL091C), glucosaminyl-phosphotidylinositol O-acyltransferase: chromatin immunoprecipitation-chip, cellular response to heat
- MRPL49 (YJL096W), mitochondrial 54S ribosomal protein bL21m MRPL49: chromatin immunoprecipitation-chip, cellular response to heat
- MTC1 (YJL123C), DUF5427 domain-containing protein MTC1: chromatin immunoprecipitation-chip, cellular response to heat
- RPL17B (YJL177W), 60S ribosomal protein uL22 RPL17B: chromatin immunoprecipitation-chip, cellular response to heat
- ATG27 (YJL178C), Atg27p: chromatin immunoprecipitation-chip, cellular response to heat
- SWE1 (YJL187C), tyrosine protein kinase SWE1: chromatin immunoprecipitation-chip, cellular response to heat
- RPS14B (YJL191W), 40S ribosomal protein uS11 RPS14B: chromatin immunoprecipitation-chip, cellular response to heat
- VTH2 (YJL222W), signal sequence-binding protein: chromatin immunoprecipitation-chip, cellular response to heat
- SAG1 (YJR004C), Sag1p: chromatin immunoprecipitation-chip, cellular response to heat
- MET3 (YJR010W), sulfate adenylyltransferase: chromatin immunoprecipitation-chip, cellular response to heat
- RPL43B (YJR094W-A), 60S ribosomal protein eL43 RPL43B: chromatin immunoprecipitation-chip, cellular response to heat
- YJR098C, uncharacterized protein: chromatin immunoprecipitation-chip, cellular response to heat
- VPS25 (YJR102C), ESCRT-II subunit protein VPS25: chromatin immunoprecipitation-chip, cellular response to heat
- CPA2 (YJR109C), carbamoyl-phosphate synthase (glutamine-hydrolyzing) CPA2: chromatin immunoprecipitation-chip, cellular response to heat
- YJR115W, uncharacterized protein: chromatin immunoprecipitation-chip, cellular response to heat
- MGM101 (YJR144W), Mgm101p: chromatin immunoprecipitation-chip, cellular response to heat
- YJR149W, putative nitronate monooxygenase: chromatin immunoprecipitation-chip, cellular response to heat
- CAP1 (YKL007W), Cap1p: chromatin immunoprecipitation-chip, cellular response to heat
- PUT3 (YKL015W), Put3p: chromatin immunoprecipitation-chip, cellular response to heat
- MAE1 (YKL029C), malate dehydrogenase (oxaloacetate-decarboxylating): chromatin immunoprecipitation-chip, cellular response to heat
- ASK1 (YKL052C), Ask1p: chromatin immunoprecipitation-chip, cellular response to heat
- SRX1 (YKL086W), sulfiredoxin: chromatin immunoprecipitation-chip, cellular response to heat
- AAT1 (YKL106W), aspartate transaminase AAT1: chromatin immunoprecipitation-chip, cellular response to heat
- YKL107W, putative short-chain dehydrogenase/reductase: chromatin immunoprecipitation-chip, cellular response to heat
- STE3 (YKL178C), Ste3p: microarray RNA expression level
- RPL17A (YKL180W), 60S ribosomal protein uL22 RPL17A: chromatin immunoprecipitation-chip, cellular response to heat
- MTR2 (YKL186C), Mtr2p: chromatin immunoprecipitation-chip, cellular response to heat
- JEN1 (YKL217W), monocarboxylate/H+ symporter: chromatin immunoprecipitation-chip, cellular response to heat
- YKR018C, uncharacterized protein: chromatin immunoprecipitation-chip, cellular response to heat
- NTR2 (YKR022C), Ntr2p: chromatin immunoprecipitation-chip, cellular response to heat
- KNS1 (YLL019C), serine/threonine protein kinase KNS1: chromatin immunoprecipitation-chip, cellular response to heat
- HSP104 (YLL026W), chaperone ATPase HSP104: microarray RNA expression level
- RPL8B (YLL045C), 60S ribosomal protein eL8 RPL8B: chromatin immunoprecipitation-chip, cellular response to heat
- RPS0B (YLR048W), 40S ribosomal protein uS2 RPS0B: chromatin immunoprecipitation-chip, cellular response to heat
- SHM2 (YLR058C), glycine hydroxymethyltransferase SHM2: chromatin immunoprecipitation-chip, cellular response to heat
- RPL22A (YLR061W), 60S ribosomal protein eL22 RPL22A: chromatin immunoprecipitation-chip, cellular response to heat
- RFU1 (YLR073C), Rfu1p: chromatin immunoprecipitation-chip, cellular response to heat
- EMP46 (YLR080W), Emp46p: chromatin immunoprecipitation-chip, cellular response to heat
- AVL9 (YLR114C), Avl9p: chromatin immunoprecipitation-chip, cellular response to heat
- PEX13 (YLR191W), peroxin PEX13: chromatin immunoprecipitation-chip, cellular response to heat
- UPS1 (YLR193C), Ups1p: chromatin immunoprecipitation-chip, cellular response to heat
- NOP56 (YLR197W), snoRNP complex protein NOP56: chromatin immunoprecipitation-chip, cellular response to heat
- MSC3 (YLR219W), Msc3p: chromatin immunoprecipitation-chip, cellular response to heat
- YLR264C-A, uncharacterized protein: chromatin immunoprecipitation-chip, cellular response to heat
- MET17 (YLR303W), bifunctional cysteine synthase/O-acetylhomoserine aminocarboxypropyltransferase MET17: microarray RNA expression level
- RPL26A (YLR344W), 60S ribosomal protein uL24 RPL26A: chromatin immunoprecipitation-chip, cellular response to heat
- YLR361C-A, uncharacterized protein: chromatin immunoprecipitation-chip, cellular response to heat
- RPL31B (YLR406C), 60S ribosomal protein eL31 RPL31B: chromatin immunoprecipitation-chip, cellular response to heat
- VPS36 (YLR417W), ESCRT-II subunit protein VPS36: chromatin immunoprecipitation-chip, cellular response to heat
- BSC3 (YLR465C), Dubious open reading frame; unlikely to encode a functional protein, based on available experimental and comparative sequence data; not conserved in closely related Saccharomyces species; 100% of YLR465C overlaps the uncharacterized ORF YLR464W and 86% of YLR465C overlaps the verified gene YRF1-4: microarray RNA expression level
- YML003W, uncharacterized protein: chromatin immunoprecipitation-chip, cellular response to heat
- SPT5 (YML010W), transcription elongation factor SPT5: chromatin immunoprecipitation-chip, cellular response to heat
- UNG1 (YML021C), uracil-DNA glycosylase: chromatin immunoprecipitation-chip, cellular response to heat
- SRC1 (YML034W), Src1p: chromatin immunoprecipitation-chip, cellular response to heat
- YMD8 (YML038C), Ymd8p: chromatin immunoprecipitation-chip, cellular response to heat
- SUR7 (YML052W), Sur7p: chromatin immunoprecipitation-chip, cellular response to heat
- RPS1B (YML063W), 40S ribosomal protein eS1 RPS1B: chromatin immunoprecipitation-chip, cellular response to heat
- TEM1 (YML064C), Ras family GTPase TEM1: chromatin immunoprecipitation-chip, cellular response to heat
- DAK1 (YML070W), dihydroxyacetone kinase: chromatin immunoprecipitation-chip, cellular response to heat
- TAF13 (YML098W), Taf13p: chromatin immunoprecipitation-chip, cellular response to heat
- TSL1 (YML100W), trehalose 6-phosphate synthase/phosphatase complex subunit: chromatin immunoprecipitation-chip, cellular response to heat; microarray RNA expression level
- CUE4 (YML101C), Cue4p: chromatin immunoprecipitation-chip, cellular response to heat
- PLB1 (YMR008C), lysophospholipase: chromatin immunoprecipitation-chip, cellular response to heat
- ARP9 (YMR033W), Arp9p: chromatin immunoprecipitation-chip, cellular response to heat
- MOT3 (YMR070W), Mot3p: chromatin immunoprecipitation-chip, cellular response to heat
- YMR105W-A, uncharacterized protein: chromatin immunoprecipitation-chip, cellular response to heat
- GID8 (YMR135C), glucose-induced degradation complex subunit GID8: chromatin immunoprecipitation-chip, cellular response to heat
- RIM11 (YMR139W), serine/threonine protein kinase RIM11: chromatin immunoprecipitation-chip, cellular response to heat
- RPL13B (YMR142C), 60S ribosomal protein eL13 RPL13B: chromatin immunoprecipitation-chip, cellular response to heat
- RPS16A (YMR143W), 40S ribosomal protein uS9 RPS16A: chromatin immunoprecipitation-chip, cellular response to heat
- SIP18 (YMR175W), Sip18p: chromatin immunoprecipitation-chip, cellular response to heat
- ICY1 (YMR195W), Icy1p: chromatin immunoprecipitation-chip, cellular response to heat
- EFR3 (YMR212C), Efr3p: chromatin immunoprecipitation-chip, cellular response to heat
- ERG8 (YMR220W), phosphomevalonate kinase: chromatin immunoprecipitation-chip, cellular response to heat
- RNH1 (YMR234W), RNA-DNA hybrid ribonuclease: chromatin immunoprecipitation-chip, cellular response to heat
- RPL20A (YMR242C), 60S ribosomal protein eL20 RPL20A: chromatin immunoprecipitation-chip, cellular response to heat
- YMR253C, uncharacterized protein: chromatin immunoprecipitation-chip, cellular response to heat
- FCP1 (YMR277W), protein serine/threonine phosphatase: chromatin immunoprecipitation-chip, cellular response to heat
- ATR2 (YMR279C), Atr2p: chromatin immunoprecipitation-chip, cellular response to heat
- CAT8 (YMR280C), DNA-binding transcription factor CAT8: chromatin immunoprecipitation-chip, cellular response to heat
- NGL2 (YMR285C), RNA exonuclease: chromatin immunoprecipitation-chip, cellular response to heat
- GSR1 (YMR295C), Gsr1p: chromatin immunoprecipitation-chip, cellular response to heat
- LCB1 (YMR296C), serine C-palmitoyltransferase LCB1: chromatin immunoprecipitation-chip, cellular response to heat
- RPL16B (YNL069C), 60S ribosomal protein uL13 RPL16B: chromatin immunoprecipitation-chip, cellular response to heat
- APJ1 (YNL077W), Apj1p: chromatin immunoprecipitation-chip, cellular response to heat
- YAF9 (YNL107W), YEATS domain-containing protein YAF9: chromatin immunoprecipitation-chip, cellular response to heat
- FPR1 (YNL135C), peptidylprolyl isomerase FPR1: chromatin immunoprecipitation-chip, cellular response to heat
- PGA2 (YNL149C), Pga2p: chromatin immunoprecipitation-chip, cellular response to heat
- YNL194C, uncharacterized protein: chromatin immunoprecipitation-chip, cellular response to heat
- MER1 (YNL210W), Mer1p: chromatin immunoprecipitation-chip, cellular response to heat
- PDR16 (YNL231C), phosphatidylinositol transporter: chromatin immunoprecipitation-chip, cellular response to heat
- CAF120 (YNL278W), Caf120p: chromatin immunoprecipitation-chip, cellular response to heat
- PCL1 (YNL289W), Pcl1p: chromatin immunoprecipitation-chip, cellular response to heat
- CLA4 (YNL298W), serine/threonine protein kinase CLA4: chromatin immunoprecipitation-chip, cellular response to heat
- BXI1 (YNL305C), Bxi1p: chromatin immunoprecipitation-chip, cellular response to heat
- NRM1 (YNR009W), Nrm1p: chromatin immunoprecipitation-chip, cellular response to heat
- YNR068C, uncharacterized protein: chromatin immunoprecipitation-chip, cellular response to heat
- PLB3 (YOL011W), lysophospholipase: chromatin immunoprecipitation-chip, cellular response to heat
- HTZ1 (YOL012C), histone H2AZ: chromatin immunoprecipitation-chip, cellular response to heat
- YOL014W, uncharacterized protein: chromatin immunoprecipitation-chip, cellular response to heat
- YOL019W-A, uncharacterized protein: chromatin immunoprecipitation-chip, cellular response to heat
- TAT2 (YOL020W), aromatic amino acid transmembrane transporter TAT2: chromatin immunoprecipitation-chip, cellular response to heat
- RPP2A (YOL039W), ribosomal protein P2 RPP2A: chromatin immunoprecipitation-chip, cellular response to heat
- MDM20 (YOL076W), Mdm20p: chromatin immunoprecipitation-chip, cellular response to heat
- MPD2 (YOL088C), protein disulfide isomerase MPD2: chromatin immunoprecipitation-chip, cellular response to heat
- TRM11 (YOL124C), tRNA (guanine-N2-)-methyltransferase: chromatin immunoprecipitation-chip, cellular response to heat
- RPL25 (YOL127W), 60S ribosomal protein uL23 RPL25: chromatin immunoprecipitation-chip, cellular response to heat
- PPM2 (YOL141W), tRNA methyltransferase PPM2: chromatin immunoprecipitation-chip, cellular response to heat
- HPF1 (YOL155C), mannoprotein: chromatin immunoprecipitation-chip, cellular response to heat
- HST3 (YOR025W), NAD-dependent histone deacetylase HST3: chromatin immunoprecipitation-chip, cellular response to heat
- CIN5 (YOR028C), Cin5p: chromatin immunoprecipitation-chip, cellular response to heat
- YOR062C, uncharacterized protein: chromatin immunoprecipitation-chip, cellular response to heat
- RKI1 (YOR095C), ribose-5-phosphate isomerase RKI1: chromatin immunoprecipitation-chip, cellular response to heat
- RPS7A (YOR096W), 40S ribosomal protein eS7 RPS7A: chromatin immunoprecipitation-chip, cellular response to heat
- RGS2 (YOR107W), GTPase-activating protein RGS2: chromatin immunoprecipitation-chip, cellular response to heat
- VPS17 (YOR132W), retromer subunit VPS17: microarray RNA expression level
- RPB2 (YOR151C), DNA-directed RNA polymerase II core subunit RPB2: chromatin immunoprecipitation-chip, cellular response to heat
- PET123 (YOR158W), mitochondrial 37S ribosomal protein mS26 PET123: chromatin immunoprecipitation-chip, cellular response to heat
- GET4 (YOR164C), protein GET4: chromatin immunoprecipitation-chip, cellular response to heat
- LAS17 (YOR181W), actin-binding protein LAS17: chromatin immunoprecipitation-chip, cellular response to heat
- SLK19 (YOR195W), Slk19p: chromatin immunoprecipitation-chip, cellular response to heat
- LIP5 (YOR196C), lipoate synthase: chromatin immunoprecipitation-chip, cellular response to heat
- RCN2 (YOR220W), Rcn2p: chromatin immunoprecipitation-chip, cellular response to heat
- CLP1 (YOR250C), cleavage polyadenylation factor subunit CLP1: chromatin immunoprecipitation-chip, cellular response to heat
- RDL2 (YOR286W), thiosulfate sulfurtransferase RDL2: chromatin immunoprecipitation-chip, cellular response to heat
- YOR292C, uncharacterized protein: chromatin immunoprecipitation-chip, cellular response to heat
- YOR302W, uncharacterized protein: chromatin immunoprecipitation-chip, cellular response to heat
- CPA1 (YOR303W), carbamoyl-phosphate synthase (glutamine-hydrolyzing) CPA1: chromatin immunoprecipitation-chip, cellular response to heat
- RPL20B (YOR312C), 60S ribosomal protein eL20 RPL20B: chromatin immunoprecipitation-chip, cellular response to heat
- RPA190 (YOR341W), DNA-directed RNA polymerase I core subunit RPA190: chromatin immunoprecipitation-chip, cellular response to heat
- MSC6 (YOR354C), Msc6p: chromatin immunoprecipitation-chip, cellular response to heat
- RPS12 (YOR369C), 40S ribosomal protein eS12 RPS12: chromatin immunoprecipitation-chip, cellular response to heat
- SWI1 (YPL016W), Swi1p: chromatin immunoprecipitation-chip, cellular response to heat
- RGL1 (YPL066W), Rgl1p: chromatin immunoprecipitation-chip, cellular response to heat
- RPL21B (YPL079W), 60S ribosomal protein eL21 RPL21B: chromatin immunoprecipitation-chip, cellular response to heat
- RPS9A (YPL081W), 40S ribosomal protein uS4 RPS9A: chromatin immunoprecipitation-chip, cellular response to heat
- RPS6A (YPL090C), 40S ribosomal protein eS6 RPS6A: chromatin immunoprecipitation-chip, cellular response to heat
- SSU1 (YPL092W), Ssu1p: chromatin immunoprecipitation-chip, cellular response to heat
- CAR1 (YPL111W), arginase: chromatin immunoprecipitation-chip, cellular response to heat
- GIP3 (YPL137C), protein phosphatase regulator GIP3: chromatin immunoprecipitation-chip, cellular response to heat
- POC4 (YPL144W), Poc4p: chromatin immunoprecipitation-chip, cellular response to heat
- KES1 (YPL145C), oxysterol-binding protein KES1: chromatin immunoprecipitation-chip, cellular response to heat
- KIP2 (YPL155C), Kip2p: chromatin immunoprecipitation-chip, cellular response to heat
- SVS1 (YPL163C), Svs1p: chromatin immunoprecipitation-chip, cellular response to heat
- OYE3 (YPL171C), NADPH dehydrogenase: chromatin immunoprecipitation-chip, cellular response to heat
- RPL7B (YPL198W), 60S ribosomal protein uL30 RPL7B: chromatin immunoprecipitation-chip, cellular response to heat
- IQG1 (YPL242C), Iqg1p: chromatin immunoprecipitation-chip, cellular response to heat
- YPL264C, uncharacterized protein: chromatin immunoprecipitation-chip, cellular response to heat
- DIP5 (YPL265W), dicarboxylic amino acid permease: chromatin immunoprecipitation-chip, cellular response to heat
- SMK1 (YPR054W), mitogen-activated protein kinase SMK1: chromatin immunoprecipitation-chip, cellular response to heat
- RPL11A (YPR102C), 60S ribosomal protein uL5 RPL11A: chromatin immunoprecipitation-chip, cellular response to heat
- PRE2 (YPR103W), proteasome core particle subunit beta 5: chromatin immunoprecipitation-chip, cellular response to heat
- THI22 (YPR121W), putative phosphomethylpyrimidine kinase: chromatin immunoprecipitation-chip, cellular response to heat
- CTR1 (YPR124W), high-affinity Cu transporter CTR1: chromatin immunoprecipitation-chip, cellular response to heat
- MEP3 (YPR138C), ammonium permease MEP3: chromatin immunoprecipitation-chip, cellular response to heat
- ASN1 (YPR145W), asparagine synthase (glutamine-hydrolyzing) 1: chromatin immunoprecipitation-chip, cellular response to heat
- YPR159C-A, uncharacterized protein: chromatin immunoprecipitation-chip, cellular response to heat
- ARR3 (YPR201W), Arr3p: chromatin immunoprecipitation-chip, cellular response to heat
